sult3st4 (ZFIN:ZDB-GENE-050913-17)
GO-CAM causal activity model. Organism: Danio rerio.

Annotated activities:
- sult3st4 acts causally upstream of or within sulfation [direct assay: PMID 28807679]
- sult3st4 has sulfotransferase activity [direct assay: PMID 22360938]